Suppression of  T cell activation leads to Impairment, T-cell dependent antibody response
Key event relationship 2928, AOP-Wiki
Upstream event: Suppression of  T cell activation
Downstream event: Impairment, T-cell dependent antibody response

Taxa (evidence): Homo sapiens (high), Mus musculus (high), Rattus norvegicus (high)
Life stages: All life stages (high)
Sex: Unspecific (high)

Part of:
- Impaired IL-1R1 signaling leading to Impaired T-Cell Dependent Antibody Response (AOP 277)

Description:
Normal T cell and B cell function is indispensable for host defense mechanism. T cells are activated when they recognize antigens and induce T-cell dependent antibody response (TDAR) by secreting various cytokines as described below (Abbas et al. 2020). Therefore, suppression of T cell activation leads to impairment of TDAR. Various Interleukins (ILs) such as IL-2 and IL-4 are produced and secreted by activated helper T cells and play important roles in the development of TDAR. IL-4 affects maturation and class switching of B cells as well as proliferation, IL-2 promotes differentiation of B cells through IL-2 receptors and stimulates the activated T cell into T cell called Th2 cell. Therefore, suppressed production of IL-2 and IL-4 impairs T cell dependent antibody production (Alberts et al. 2008).
T cells, B cells, and antigen-presenting cells such as dendritic cells are involved in inducing and developing of TDAR. Thus, changes in any of these immune cell populations can influence TDAR. Activated T cell-derived cytokines play important roles in the development of TDAR. Among them, IL-2 promotes proliferation of B cells, and IL-4 affects maturation and class switching of B cells as well as proliferation, both of which induces/enhances T cell dependent antibody production.
Thus, suppressing the production of IL-2, IL-4, and other cytokines in T cells reduces stimulation of B cells including proliferation, activation, and class switching, and leading to impairment of TDAR. Therefore, suppressing the production of these B-cell-related cytokines appears to be the main factor in impairment of TDAR by inhibitors of T-cell–dependent-antibody production.

Evidence collection:
Include a description of the approach for identification and assembly of the evidence base for the KER. For evidence identification, include, for example, a description of the sources and dates of information consulted including expert knowledge, databases searched and associated search terms/strings. Include also a description of study screening criteria and methodology, study quality assessment considerations, the data extraction strategy and links to any repositories/databases of relevant references. Tabular summaries and links to relevant supporting documentation are encouraged, wherever possible.

Weight of evidence:
In cynomolgus monkeys, the effects of CsA on production of IL-2 and IL-4, and antigen-specific IgM and IgG in TDAR were demonstrated (Gaida K. 2015).
Suppressed IgE and antigen specific IgG1 productions by the blocking of IL-4 receptor were reported in mice using dupilumab (antiIL-4/13R antibody) (Sanofi K.K. 2018).
Suppressed antigen specific IgE production by the inhibition of IL-4 production was reported in mice using suplatast tosilate (Taiho Pharmaceutical 2013). Suppressed antigen specific IgE and IL-4 productions by the inhibition of IL-4 production were reported in human cell culture using suplatast tosilate(Taiho Pharmaceutical 2013).
The effects of FK506 on serum concentration of anti-KLH antibodies IgM and IgG have been demonstrated in rats treated with FK506 for over four weeks and immunized with KLH (Ulrich et al. 2004).
The effects of FK506 and CsA on antigen-specific plaque-forming splenocytes have been demonstrated in mice treated with FK506 or CsA for 4 days and immunized with SRBC (Kino et al. 1987b).
The effects of FK506 and CsA on the levels of IgM and IgG in the culture supernatant have been demonstrated in human cells (Heidt et al, 2009, Sakuma et al, 2001). The effects of FK506 and CsA on production of IL-2 and IL-4 have been demonstrated using mice and human cells (Kino et al. 1987a, Dumont et al. 1998).
These facts suggest that there are no species differences between humans, monkeys and rodents in inhibitions of IL-2 and IL-4 production and TDAR induction.

Biological plausibility:
Cyclosporin A (CsA) is known to be one of the calcineurin inhibitiors. CsA-treatment is reported to suppress the productions of IL-2 and IL-4 and result in the reduction of the productions of antigen-specific IgM and IgG in cynomolgus monkeys (Gaida K. 2015).
It is established that IL-2 stimulates B cells to proliferate through the surface IL-2 receptors and that IL-4 stimulates B cells to proliferate, to induce class switch, and to differentiate into plasma and memory cells.
Dupilumab is known as anti-IL-4/13 receptor (IL-4/13R) antibody. Dupilumab (Dupixent) reduces productions of immunoglobulin (Ig)E and antigen specific IgG1 in mice (Sanofi K.K. 2018). It suggests that the blocking of IL-4 signaling by anti-IL-4/13R antibody results in the decrease in T cell dependent antibody production.
Th2 cell produces cytokines including IL-4. Suplatast tosilate (IPD) is known as an inhibitor of the production of IL-4 and IL-5 from Th2 cells and reduces the production of antigen specific IgE in human cell culture and mice (Taiho Pharmaceutical 2013). These findings suggests that the reduction of IL-4 production by the inhibitor of Th2 cell cytokines results in reduced production of IgE and/or IgG1 through inhibitions of maturation, proliferation and class switching of B cells.
IL-2 binds to IL-2 receptor (IL-2R) and acts on T cell. CD25 is one of IL-2R. Basiliximab (Simulect) is known as anti-CD25 antibody. Basiliximab binds to IL-2R and blocks IL-2 signaling. Clinical transplantation study of basiliximab reveals decreases in rejections. On the other hand, basiliximab inhibits the activation of antigen specific T cells (Novartis Pharma 2016). They suggest that the blocking of IL-2 signaling by anti-IL-2R antibody results in decreased rejection through the inhibition of the activation of antigen specific T cell with reduced antibody production.
FK506 and CsA suppress mRNA expression levels of cytokines in T cells including IL-2 and IL-4 that stimulate proliferation of B cells as well as B cell activation and class switching (Heidt et al, 2010).
Several in vivo studies in rodents showed decreased TDAR by the treatment of FK506 (Kino et al. 1987b, Ulrich et al. 2004). In in vitro tests examining antibody production in blood samples obtained from blood-bank donors, peripheral blood mononuclear cells (PBMC) treated with FK506 and CsA suppressed the production of IgM and IgG antibodies to T-cell dependent antigens (Heidt et al, 2009).
T cells, B cells, and antigen-presenting cells such as dendritic cells are involved in inducing and developing of TDAR. Thus, changes in any of these immune cell populations can influence TDAR. However, as for the suppression of humoral immunity induced by the inhibition of calcineurin (CN) phosphatase activity, calcineurin inhibitors (CNIs) do not affect B cells directly but rather indirectly through T cells. That is, FK506 and CsA are capable of inhibiting immunoglobulin production when B cells are cultured with non-pre-activated T cells, but FK506 and CsA fail to inhibit immunoglobulin levels when pre-activated T cells are used to stimulate B cells. Hence, the inhibition of B cell response by FK506 and CsA appears due solely to inhibition of T helper cells (Heidt et al, 2010).
Therefore, it is concluded that decreased amounts of IL-2 and IL-4 secreted from helper T cells is the main factor for suppression of TDAR induced by CN phosphatase inhibition.

Empirical evidence:
Empirical support of the suppression, IL-2 and IL-4 production leads to impairment, T-cell dependent antibody response is strong.
Rationale
- Cynomolgus monkeys treated wth CsA at 50 mg/kg BID for 24 days suppression of IL-2, IL-4 and sheep red blood cell (SRBC)-specific IgM and IgG (Gaida K. 2015).
- In the allergen-induced pneumonia model in mice, dupilumab (anti-IL-4/13R antibody) reduced productions of IgE and antigen specific IgG1 at 25 mg/kg of twice weekly subcutaneous administration for 4weeks (Sanofi K.K. 2018).
- In mice immunized with dinitrophenyl antigen by i.p. injection, suplatast tosilate (an inhibitor of the production of cytokines on Th2 cell) reduced productions of antigen specific IgE at 10, 20, 50 and 100 mg/kg of oral administration for 5 days (Yanagihara, 2013). In human cell culture immunized with Japanese cedar antigen, suplatast tosilate reduced productions of antigen specific IgE at the concentration of 10 µg/mL for 10 days (Yanagihara, 2013).
- In the clinical study of renal transplantation, basiliximab decreased incidence of acute rejection at 20 mg/kg (Kircher, 2003). In human T cell culture immunized with PPD, basiliximab reduced activation of antigen specific T cell at the concentration of 300 ng/mL (Kircher, 2003).
- In CD3/phorbol 12-myristate-13-acetate-activated human T cells, FK506 suppressed production of IL-2, IL-4 and Interferon (IFN)-γ at the concentrations of 1.2 to 12.5 nM as well as inhibited expression of IL-2, IL-4 and IFN-γ mRNA at the concentrations of 10 nM. (Dumont et al. 1998).
- FK506 or CsA suppressed production of IL-2 in mouse mixed lymphocyte reaction (MLR) at 0.1 to 10 nM of FK506 and 10 to 100 nM of CsA as well as in human MLR at 0.1 to 10 nM of FK506 and 10 to 100 nM of CsA (Kino et al. 1987a).
- After 9-day culture of B cells and non-pre-activated T cell stimulationwith FK506 or CsA, the levels of IgM and IgG in the culture supernatant were reduced at 0.3 and 1.0 ng/mL (0.37 and 1.24 nM) of FK506 or 50 and 100 ng/mL (41 and 83nM) of CsA (Heidt et al, 2009).
- After 4-day culture of SKW6.4 cells (IL-6-dependent IgM-secreting human B-cell line) and anti-CD3/CD28 stimulated PBMC culture supernatant with FK506 or CsA, the level of IgM in the culture supernatant was reduced at the concentrations of 0.01 to 100 ng/mL (0.01 to 124 nM) of FK506 or 0.1 to 1000 ng/mL (0.08 to 832 nM) of CsA (Sakuma et al, 2001).
- Rats were treated with FK506 for over four weeks and immunized with keyhole limpet hemocyanine (KLH), after which serum concentration of anti-KLH IgM and IgG reduced at the dose levels of 3 mg/kg/day (Ulrich et al. 2004).
- Mice were treated with FK506 or CsA for 4 days, and immunized with sheep red blood cells (SRBC), after which antigenspecific plaque-forming splenocytes reduced at the dose levels of 3.2, 10, 32 and 100 mg/kg of FK506 or 32 and 100 mg/kg of CsA (Kino et al. 1987b).
- 1,2:5,6-dibenzanthracene single administration suppressed production of IL-2 and total IgG antibody in mice at the dose levels of 3 and 30 mg/kg(Donna, C. et al. 2010).
- In male CD-1 mice, chronic psychosocial stress (types of social outcome occurred: residents becoming subordinates) for 21 days reduced IL-2 release in response to KLH and decrease in anti-KLH IgG (Alessandro, B. et al. 2003).

Uncertainties and inconsistencies:
IL-2 affects multiple populations of immune cells expressing IL-2 receptors, while IL-4 mainly acts on B cells. Therefore, reduced production of both IL-2 and IL-4 might certainly induce suppression of TDAR; however, there remains some possibility of additional suppression of other immune functions.

Known modulating factors:
This table captures specific information on the MF, its properties, how it affects the KER and respective references. 1.) What is the modulating factor? Name the factor for which solid evidence exists that it influences this KER. Examples: age, sex, genotype, diet 2.) Details of this modulating factor. Specify which features of this MF are relevant for this KER. Examples: a specific age range or a specific biological age (defined by...); a specific gene mutation or variant, a specific nutrient (deficit or surplus); a sex-specific homone; a certain threshold value (e.g. serum levels of a chemical above...) 3.) Description of how this modulating factor affects this KER. Describe the provable modification of the KER (also quantitatively, if known). Examples: increase or decrease of the magnitude of effect (by a factor of...); change of the time-course of the effect (onset delay by...); alteration of the probability of the effect; increase or decrease of the sensitivity of the downstream effect (by a factor of...) 4.) Provision of supporting scientific evidence for an effect of this MF on this KER. Give a list of references.
Modulating Factor (MF) | MF Specification | Effect(s) on the KER | Reference(s)
| | |

Quantitative understanding:
Luster et al (1993) demonstrated that Concanavalin A response of splenocytes showed the linear dose-response relationship with the host resistnace to Listeria monocytogenes or Streptococcus pneumoniae.

Response-response relationship:
Cynomolgus monkeys treated wth CsA at 50 mg/kg BID showed suppression of IL-2 and IL-4 production and inhibition of SRBC-specific IgM and IgG in TDAR (Gaida K. 2015).
In the blocking of IL-4 receptor in mice by dupilumab (anti-IL-4/13R antibody) at 25 mg/kg of twice weekly subcutaneous administration for 4weeks, IgE production was suppressed to about 1/100 and antigen specific IgG1 production was suppressed to
about 1/200 (Sanofi K.K. 2018).
In the inhibition of IL-4 production in mice by suplatast tosilate at 10, 20, 50 and 100 mg/kg of oral administration for 5 days, antigen specific IgE production was suppressed from about 1/10 to 1/100 (Taiho Pharmaceutical 2013). In human T cell culture by suplatast tosilate at the concentration of 10 µg/mL, antigen specific IgE production after 10 days was suppressed from 56 to 72% and IL-4 production after 3 days was suppressed from 58 to 76% (Taiho Pharmaceutical 2013).
As for IL-2 and antibody production, in vitro T-cell-induced polyclonal B cell activation to produce antibody was inhibited with anti-IL-2 and anti-IL-2R antibodies. That is, murine small resting B cells, cultured with irradiated hapten-specific TH1 clone, were induced to enter cell cycle at 2 days and to secret antibody at 5 days. An anti-IL-2 and anti-IL-2R antibodies completely inhibited this T-cell dependent antibody production (Owens T, 1991).
In the human T-B cell co-culture stimulated with anti-CD3 monoclonal antibody, CNIs of FK506 and CsA lowered the m-RNA levels of T-cell cytokines at 8h post-stimulation including IL-2 and IL-4 at 1.0ng/mL (1.24nM) FK506 or 100ng/mL (90.7nM) CsA and
inhibited IgM and IgG productions after 9 days at 0.3 and 1.0ng/mL FK506 and 50 and 100ng/mL CsA (Heidt S. 2010).

Time scale:
In CsA-treatment for 24 days at 50 mg/kg BID, cynomolgus monkeys showed suppression of IL-2 and IL-4 production and inhibition of SRBC-specific IgM and IgG in TDAR (Gaida K. 2015).
In human T cell culture, suplatast tosilate inhibits IL-4 production after 3 days and antigen specific IgE production after 10 days (Taiho Pharmaceutical 2013).
In the human T-B cell co-culture, CNIs of FK506 and CsA lowered the m-RNA levels of IL-2 and IL-4 at 8h post-stimulation and inhibited IgM and IgG productions after 9 days (Heidt S. 2010).

Feedback loops:
At present, no evidence is found.

Taxonomic applicability:
A free-text section of the KER description that the developers can use to explain their rationale for the taxonomic, life stage, or sex applicability structured terms.

References:
Abbas, AK., Lichtman, AH. and Pillai, S. (2020). Basic Immunology: Functions and disorders of the immune system. 6th ed., Elsevier Inc., China
Alberts, B., Johnson, A., Lewis, L., Raff, M., Roberts, K. and Walter, P. (2008). Molecular Biology of the Cell. 5th ed., Garland Science, New York. 1539-1601
Sanofi K.K. (2018) Drug interview form Dupixent subcutaneous injection 300 mg syringe. 2nd edition.
Dumont, F.J., Staruch, M.J., Fischer, P., DaSilva, C. and Camacho, R. (1998). Inhibition of T cell activation by pharmacologic disruption of the MEK1/ERK MAP kinase or calcineurin signaling pathways results in differential modulation of cytokine production. Journal of immunology 160 (6): 2579-89.
Heidt, S., Roelen, D. L., Eijsink, C., Eikmans, M., van Kooten, C., Claas, F. H. and Mulder, A. (2010). Calcineurin inhibitors affect B cell antibody responses indirectly by interfering with T cell help. Clinical and experimental immunology. 159(2): 199- 207. Gaida K., Salimi-Moosavi H., Subramanian R., Almon V., Knize A., Zhang M., Lin F.F., Nguyen H.Q., Zhou L., Sullivan J.K., Wong M., McBride H.J. (2015). Inhibition of CRAC with a human anti-ORAI1 monoclonal antibody inhibits T-cell-derived cytokine production but fails to inhibit a T-cell-dependent antibody response in the cynomolgus monkey. J Immunotoxicol AOP154 38/39 12:164-173.
Kino, T., Hatanaka, H., Miyata, S., Inamura, N., Nishiyama, M., Yajima, T., Goto, T., Okuhara, M., Kohsaka, M. and Aoki, H. (1987a). FK-506, a novel immunosuppressant isolated from a Streptomyces. II. Immunosuppressive effect of FK-506 in vitro. Journal of antibiotics. 40(9): 1256-1265.
Kino, T., Hatanaka, H., Hashimoto, M., Nishiyama, M., Goto, T., Okuhara, M., Kohsaka, M., Aoki, H. and Imanaka, H. (1987b). FK-506, a novel immunosuppressant isolated from a Streptomyces. I. Fermentation, isolation, and physico-chemical and biological characteristics. Journal of antibiotics. 40(9): 1249-1255.
Kircher, B., Latze, K., Gastl, G., Nachbaur, D. (2003), Comparative in vitro study of the immunomodulatory activity of humanized and chimeric anti-CD25 monoclonal antibodies. Clinical and Experimental Immunology, 134 (3), 426–430, 10.1111/j.1365-2249.2003.02324.x
Owens T.(1991). Requirement for noncognate interaction with T cells for the activation of B cell immunoglobulin secretion by IL-2. Cell Immunol 133:352-366.
Sakuma, S., Kato, Y., Nishigaki, F., Magari, K., Miyata, S., Ohkubo, Y., and Goto, T. (2001b). Effects of FK506 and other immunosuppressive anti-rheumatic agents on T cell activation mediated IL-6 and IgM production in vitro. International Immunopharmacology 1(4): 749-57.
Ulrich, P., Paul, G., Perentes, E., Mahl, A., and Roman D. (2004). Validation of immune function testing during a 4-week oral toxicity study with FK506. Toxicology Letters 149(1-3): 123-31.
Alessandro B, Paola S, Alberto E. Paneraic, Tiziana P,Paola Palanzaa and Stefano P(2003). Chronic psychosocial stress-induced down-regulation of immunity depends upon individual factors Journal of Neuroimmunology 141: 58–64
Donna C. S, Matthew J. S and Kimber L. W Jr. (2010) Systemic immunosuppression following a single pharyngeal aspiration of 1,2:5,6-dibenzanthracene in female B6C3F1 mice, Journal of Immunotoxicology, 7:3, 219-231
Yanagihara, Y., Kiniwa, M., Ikizawa K., Yamaya H., Shida, T., Matsuura, N., Koda A. (2013), Suppression of IgE Production by IPD-1151 T (Suplatast Tosilate), a New Dimethylsulfonium Agent: (1)Regulation of Murine IgE Response. The Japanese Journal of Pharmacology 61 (1): 23-30, 10.1254/jjp.61.23